MCTP1
Organism: Homo sapiens
Identifier: Q6DN14
Protein name: Multiple C2 and transmembrane domain-containing protein 1

Regulation collected from pathway and interaction resources:
- E2F4 (Transcription factor E2F4) regulates transcription of MCTP1 [HTRIdb; PMID 17531812]
- FOXP3 (Forkhead box protein P3) regulates transcription of MCTP1 [HTRIdb; PMID 20554955]

Intercellular roles and location: intracellular, transmembrane